Oxidative Phosphorylation in Trypanosoma cruzi Dm28c
Subsystem of iIS312_Trypomastigote, a genome-scale metabolic model of Trypanosoma cruzi Dm28c. It holds 8 reactions and 20 genes.

1. Alternativeoxidase (ALTOXIDm2)
   O2 + 2 Ubiquinol 6 C39H60O4 → 2 H2O + 2 Ubiquinone 6 C39H58O4  (mitochondria)
   Genes: TCDM_02901

2. ATP synthase  mitochondrial (ATPS3m), EC 3.6.3.14
   ADP C10H12N5O10P2 [mitochondria] + 3 H+ [cytosol] + Phosphate [mitochondria] → ATP C10H12N5O13P3 [mitochondria] + H2O [mitochondria] + 2 H+ [mitochondria]
   Genes: (TCDM_02498 or TCDM_04173 or TCDM_08665) and TCDM_03646 and TCDM_04251 and (TCDM_06394 or TCDM_06395 or TCDM_08090) and TCDM_07023 and TCDM_11273 and TCDM_14522 Closed in the default model.

3. Succinate dehydrogenase  ubiquinone 6   mitochondrial (SUCD3_u6m), EC 1.3.5.1
   Flavin adenine dinucleotide reduced + Ubiquinone 6 C39H58O4 ⇌ Flavin adenine dinucleotide oxidized + Ubiquinol 6 C39H60O4  (mitochondria)
   Genes: TCDM_06962

4. NADHdehydrogenase,mitochondrial (NADH2_u6am)
   5 H+ [mitochondria] + Nicotinamide adenine dinucleotide - reduced [mitochondria] + Ubiquinone 6 C39H58O4 [mitochondria] → 4 H+ [cytosol] + Nicotinamide adenine dinucleotide [mitochondria] + Ubiquinol 6 C39H60O4 [mitochondria]
   Genes: TCDM_07055

5. NADH dehydrogenase  mitochondrial (NADH2_u6m), EC 1.6.99.3
   H+ + Nicotinamide adenine dinucleotide - reduced + Ubiquinone 6 C39H58O4 → Nicotinamide adenine dinucleotide + Ubiquinol 6 C39H60O4  (mitochondria)
   Genes: TCDM_02932 Closed in the default model.

6. NADH dehydrogenase  cytosolicmitochondrial (NADH2_u6cm), EC 1.6.99.3
   H+ [cytosol] + Nicotinamide adenine dinucleotide - reduced [cytosol] + Ubiquinone 6 C39H58O4 [mitochondria] → Nicotinamide adenine dinucleotide [cytosol] + Ubiquinol 6 C39H60O4 [mitochondria]
   Genes: TCDM_02932 Closed in the default model.

7. Cytochromecoxidase,mitochondrial (CYOO6m_1)
   4 Ferrocytochrome c C42H53FeN8O6S2 [mitochondria] + 10 H+ [mitochondria] + O2 [mitochondria] → 4 Ferricytochrome c C42H52FeN8O6S2 [mitochondria] + 2 H2O [mitochondria] + 6 H+ [cytosol]
   Genes: (TCDM_00967 or TCDM_05651) and TCDM_05015

8. Ubiquinol-6cytochromecreductase (CYOR_u6m_1)
   2 Ferricytochrome c C42H52FeN8O6S2 [mitochondria] + 1.5 H+ [mitochondria] + Ubiquinol 6 C39H60O4 [mitochondria] → 2 Ferrocytochrome c C42H53FeN8O6S2 [mitochondria] + 3.5 H+ [cytosol] + Ubiquinone 6 C39H58O4 [mitochondria]
   Genes: TCDM_03402 and TCDM_07981